tryptophan utilization II (part 1 of 2)

Organism: Homo sapiens
Source: HumanCyc 17.1

Identifier: PWY66-405

Reactions in order (part 1 of 2):
1. 2 H+ + L-tryptophan + oxygen => N-formylkynurenine (EC 1.13.11.11; TRYPTOPHAN-23-DIOXYGENASE-RXN)
   enzyme: tryptophan 2,3-dioxygenase, encoded by TDO2; cofactors: protoheme IX; evidence: experimental, PMID 18370401, 18027945. Note: A 2009 review described the subunit structure of eukaryotic tryptophan 2,3-dioxygenase as a tetramer [PMID 19290871]. Although the rat enzyme was reported to be a tetramer [PMID 4626718], the subunit structure of the human enzyme remains to be experimentally characterized. It is shown here as a monomer, to be updated when experimental data are available. Despite this lack of subunit structure characterization, the reaction mechanism of the recombinant human enzyme expressed in Escherichia coli has been studied in detail using kinetic, spectroscopic and redox analyses [PMID 18370401, 18027945]. In mammals this enzyme is present mostly in liver and is also found in skin. It is regulated by glucocorticoid hormones and its physiological substrate L-tryptophan. In other tissues, indoleamine 2,3-dioxygenase catalyzes the conversion of L-tryptophan to N-Formyl-L-kynurenine (in [PMID 18027945]). Catalytic differences between these two enzymes have been shown [PMID 18370401]. Reviewed in [PMID 19290871].
2. H2O + N-formylkynurenine => L-kynurenine + 3 H+ + formate (EC 3.5.1.9; ARYLFORMAMIDASE-RXN)
   enzyme: Probable arylformamidase, encoded by AFMID
3. L-kynurenine + H+ + NADPH + oxygen => H2O + 3-hydroxy-L-kynurenine + NADP+ (EC 1.14.13.9; KYNURENINE-3-MONOOXYGENASE-RXN)
   enzyme: kynurenine 3-monooxygenase, encoded by KMO; cofactors: FAD; inhibited by chloride, pyridoxal 5'-phosphate (noncompetitive), (3-nitrobenzoyl)alanine; located in mitochondrial outer membrane; evidence: experimental, PMID 9237672, 10672018. Note: This NADPH dependent flavin monooxygenase uses NADPH more efficiently than NADH. anthranilate, kynurenate and L-tryptophan were not substrates for this enzyme. Inhibition by pyridoxal 5'-phosphate was non-competitive with respect to both substrates. Inhibition by chloride was competitive with respect to NADPH and noncompetitive with respect to L-kynurenine [PMID 10672018]. The subunit structure of this enzyme has not been determined. The rat enzyme was reported to be a dimer [PMID 893360]. Recombinant human enzyme was transiently expressed in HEK-293 cells [PMID 9237672] and assayed. It has also been functionally expressed in COS-1 cells, purified and characterized [PMID 10672018]. The apparent molecular mass of the protein was determined by SDS-PAGE. It contains one molecule of non-covalently bound FAD per polypeptide [PMID 10672018].
4. H2O + 3-hydroxy-L-kynurenine => H+ + 3-hydroxyanthranilate + L-alanine (EC 3.7.1.3; 3-HYDROXY-KYNURENINASE-RXN)
   enzyme: Kynureninase, encoded by KYNU
5. 3-hydroxyanthranilate + oxygen => aminocarboxymuconate semialdehyde (EC 1.13.11.6; 1.13.11.6-RXN)
   enzyme: 3-hydroxyanthranilate 3,4-dioxygenase, encoded by HAAO; cofactors: Fe2+; inhibited by 3-hydroxybenzoate, Cd2+, Zn2+; located in cytosol; evidence: experimental, PMID 12007609. Note: This enzyme catalyzes the conversion of 3-hydroxyanthranilate to the unstable intermediate 2-amino-3-carboxymuconate-6-semialdehyde which spontaneously rearranges to quinolinate, a compound that leads to the biosynthesis of NAD+ (see pathway NAD biosynthesis from 2-amino-3-carboxymuconate semialdehyde) (in [PMID 12007609]. This enzyme belongs to the family of non-heme ferrous iron-containing intramolecular dioxygenases (in [PMID 12007609]). Recombinant human enzyme has been transiently expressed in HEK-293 cells and activity was demonstrated in the cytosolic fraction [PMID 7514594]. Recombinant human enzyme has also been overexpressed in Escherichia coli, purified and characterized [PMID 12007609]. The crystal structurer of the bovine enzyme has been determined [PMID 19226621].
6. aminocarboxymuconate semialdehyde => 2-aminomuconate semialdehyde + CO2 (EC 4.1.1.45; AMINO-CARBOXYMUCONATE-SEMIALDEHYDE-RXN)
   enzyme: 2-amino 3-carboxymuconate 6-semialdehyde decarboxylase, encoded by ACMSD; activated by Fe2+, Co2+; inhibited by Cr3+, quinolinate, kynurenate, Cd2+, Fe3+, picolinate, Zn2+; evidence: experimental, PMID 17288562, 12140278. Note: This enzyme decarboxylates 2-amino-3-carboxymuconate-6-semialdehyde to 2-aminomuconate semialdehyde. This unstable product can spontaneously cyclize to picolinate (see pathway L-tryptophan degradation XI (mammalian, via kynurenine)). The synonym picolinic acid carboxylase reflects this conversion. Recombinant enzyme has been expressed in transiently transfected mammalian COS7 cells and production of 2-aminomuconate semialdehyde was demonstrated [PMID 12140278]. Recombinant enzyme has also been expressed in yeast cells (Pichia pastoris), purified and characterized. Two alternatively spliced transcripts, I and II, were identified. Only the isoform I product of transcript I was shown to be active. Site directed mutagenesis experiments confirmed the catalytic role of conserved residues [PMID 17288562]. The apparent molecular mass of the native enzyme was about 50 kDa by gel filtration chromatography and about 40 kDa by SDS-PAGE, indicating a monomer [PMID 17288562].
7. 2-aminomuconate semialdehyde + H2O + NAD+ => 2 H+ + 2-aminomuconate + NADH (EC 1.2.1.32; 1.2.1.32-RXN)
   enzyme: 2-aminomuconate 6-semialdehyde dehydrogenase, encoded by ALDH8A1; located in cytoplasm
8. H2O + H+ + 2-aminomuconate + NADH => ammonia + 2-oxoadipate + NAD+ (EC 1.1.1; 2-AMINOMUCONATE-REDUCTASE-RXN)
   no enzyme is linked to this step in the database
9. 2-oxoadipate + coenzyme A + NAD+ => glutaryl-CoA + CO2 + NADH (EC 1.2.1; 2-KETO-ADIPATE-DEHYDROG-RXN)
   enzyme: 2-oxoadipate dehydrogenase, encoded by DHTKD1
10. glutaryl-CoA + an oxidized electron-transfer flavoprotein <=> a reduced electron-transfer flavoprotein + (E)-glutaconyl-CoA (EC 1.3.8.-; GLUTARYL-COA-DEHYDROG-RXN)
   enzyme: Glutaryl-CoA dehydrogenase, mitochondrial, encoded by GCDH; located in mitochondrion
11. H+ + (E)-glutaconyl-CoA => crotonyl-CoA + CO2 (EC 4.1.1.70; GLUTACONYL-COA-DECARBOXYLASE-RXN)
   enzyme: Glutaryl-CoA dehydrogenase, mitochondrial, encoded by GCDH; located in mitochondrion
12. crotonyl-CoA + H2O <=> (S)-3-hydroxybutanoyl-CoA (EC 4.2.1.-; RXN-11667)
   no enzyme is linked to this step in the database
13. (S)-3-hydroxybutanoyl-CoA + NAD+ <=> acetoacetyl-CoA + H+ + NADH (EC 1.1.1.35; RXN-11662)
   no enzyme is linked to this step in the database
14. acetoacetyl-CoA + coenzyme A <=> 2 acetyl-CoA (EC 2.3.1.9; ACETYL-COA-ACETYLTRANSFER-RXN)
   enzyme: trifunctional enzyme beta subunit, mitochondrial precursor, encoded by HADHB; located in mitochondrion
   enzyme: acetyl-CoA acetyltransferase, encoded by ACAT1; activated by K+ (allosteric), Na+ (allosteric); evidence: experimental, PMID 17371050. Note: General Background Thiolases are ubiquitous and important enzymes. They function in both degradative and synthetic pathways. The degradative thiolases have a broad chain length specificity and are also termed 3-ketoacyl-CoA thiolases (EC 2.3.1.16), while the synthetic thiolases (EC 2.3.1.9), which can use only short chain fatty acyl-CoA molecules (maximally up to C4), are also known as acetoacetyl-CoA thiolases [PMID 17371050]. Some thiolases are dimers, but most thiolases are tetramers [PMID 16356722]. Mammalian tissues have at least four types of thiolases, which are found in different intracellular locations. cytosolic acetyl-CoA acetyltransferase catalyzes the formation of acetoacetyl-CoA, which is required for cholesterol biosynthesis (see mevalonate pathway I) [PMID 4156910]. Two types of mitochondrial thiolases have been identified: One is a broad-specificity mitochondrial 3-ketoacyl-CoA thiolase (EC 2.3.1.16) which is active towards short-, medium and long-chain fatty acyl-CoA, and catalyzes the last step of fatty acids β-oxidation (see fatty acid β-oxidation I). The other is a mitochondrial acetyl-CoA acetyltransferase, which seems to function in both ketone body and isoleucine metabolism [PMID 8487503]. The fourth enzyme is a peroxisomal 3-ketoacyl-CoA thiolase. Peroxisomes have their own discrete β-oxidation system [PMID 8993538, 627552]. About This Enyme The HS01167 gene encodes a mitochondrially localized tetrameric enzyme that catalyzes the reversible formation of acetoacetyl-CoA from two molecules of acetyl-CoA [PMID 1684944, 1351831]. The gene spans approximately 27 kb and contains 12 exons interrupted by 11 introns. The mitochondrial acetoacetyl-CoA thiolase is specific for acetoacetyl-CoA and 2-methylacetoacetyl-CoA [PMID 8487503], and has a broad tissue distribution [PMID 5725512]. The mitochondrial acetyl-CoA acetyltransferase is important in the pathways for the synthesis and degradation of ketone bodies as well as for the degradation of 2-methylacetoacetyl-CoA, which is degraded with a similar catalytic efficiency as acetoacetyl-CoA [PMID 17371050]. The enzyme is activated about 3-fold by K+ ions, which bind near the CoA binding site and the catalytic site. Another binding site binds Na+ ions [PMID 17371050]. Defects in the HS01167 gene are associated with the alpha-methylacetoaceticaciduria disorder, an inborn error of isoleucine catabolism characterized by urinary excretion of 2-methyl-3-hydroxybutyric acid, 2-methylacetoacetic acid, tiglylglycine, and butanone [PMID 1979337, 1715688].
   enzyme: acetyl-CoA acetyltransferase, encoded by ACAT2; evidence: experimental, PMID 15733928. Note: General Background Thiolases are ubiquitous and important enzymes. They function in both degradative and synthetic pathways. The degradative thiolases have a broad chain length specificity and are also termed 3-ketoacyl-CoA thiolases (EC 2.3.1.16), while the synthetic thiolases (EC 2.3.1.9), which can use only short chain fatty acyl-CoA molecules (maximally up to C4), are also known as acetoacetyl-CoA thiolases [PMID 17371050]. Some thiolases are dimers, but most thiolases are tetramers [PMID 16356722]. Mammalian tissues have at least four types of thiolases, which are found in different intracellular locations. cytosolic acetyl-CoA acetyltransferase catalyzes the formation of acetoacetyl-CoA, which is required for cholesterol biosynthesis (see mevalonate pathway I) [PMID 4156910]. Two types of mitochondrial thiolases have been identified: One is a broad-specificity mitochondrial 3-ketoacyl-CoA thiolase (EC 2.3.1.16) which is active towards short-, medium and long-chain fatty acyl-CoA, and catalyzes the last step of fatty acids β-oxidation (see fatty acid β-oxidation I). The other is a mitochondrial acetyl-CoA acetyltransferase, which seems to function in both ketone body and isoleucine metabolism [PMID 8487503]. The fourth enzyme is a peroxisomal 3-ketoacyl-CoA thiolase. Peroxisomes have their own discrete β-oxidation system [PMID 8993538, 627552]. About This Enyme cytosolic acetyl-CoA acetyltransferase is an enzyme involved in lipid metabolism. The HS04399 gene has been identified by sequencing a cDNA from liver [PMID 7911016] and localized to chromosome 6 [PMID 8812443]. A recombinant protein has been purified to homogeneity, and a high resolution crystal strucure was obtained [PMID 15733928]. The enzyme is a homotetramer of exact 222 symmetry. Reported patients with HS04399 deficiency have shown severe mental retardation and hypotonus [PMID 6150136]. The ACAT2 gene shows complementary overlapping with the 3-prime region of the TCP1 gene in both mouse and human. These genes are encoded on opposite strands of DNA, as well as in opposite transcriptional orientation [PMID 2475872].
15. aminocarboxymuconate semialdehyde => H2O + H+ + quinolinate (RXN-5721)
   no enzyme is linked to this step in the database
   follows step 5
16. 5-phospho-α-D-ribose 1-diphosphate + 2 H+ + quinolinate => diphosphate + CO2 + β-nicotinate D-ribonucleotide (EC 2.4.2.19; QUINOPRIBOTRANS-RXN)
   enzyme: Nicotinate-nucleotide pyrophosphorylase [carboxylating], encoded by QPRT
17. H+ + β-nicotinate D-ribonucleotide + ATP => diphosphate + nicotinate adenine dinucleotide (EC 2.7.7.18; NICONUCADENYLYLTRAN-RXN)
   enzyme: Nicotinamide mononucleotide adenylyltransferase 1, encoded by NMNAT1
   enzyme: Nicotinamide mononucleotide adenylyltransferase 3, encoded by NMNAT3; evidence: computational
   enzyme: Nicotinamide mononucleotide adenylyltransferase 2, encoded by NMNAT2
18. nicotinate adenine dinucleotide + H2O + L-glutamine + ATP => diphosphate + H+ + AMP + L-glutamate + NAD+ (EC 6.3.5.1; NAD-SYNTH-GLN-RXN)
   enzyme: Glutamine-dependent NAD(+) synthetase, encoded by NADSYN1
19. tetrahydrobiopterin + L-tryptophan + oxygen => 5-hydroxy-L-tryptophan + H+ + 4α-hydroxy-tetrahydrobiopterin (EC 1.14.16.4; TRYPTOPHAN-5-MONOOXYGENASE-RXN)
   enzyme: tryptophan 5-hydroxylase, encoded by TPH2; evidence: computational, experimental, PMID 19816759, 12511643. Note: Tryptophan hydroxylase (TPH) catalyzes the rate-limiting step of serotonin biosynthesis, the oxidation of L-tryptophan to 5-hydroxy-L-tryptophan [PMID 12379098]. The reaction, which occurs in the presence of molecular oxygen, requires 5,6,7,8-tetrahydrobiopterin as a cofactor and iron. The enzyme is a putative homotetramer. There are two distinct TPH genes, TPH1 and TPH2 whose products have about 71% sequence similarity. The human TPH1 locus is found on chromosome 11 p15.3-p14 [PMID 2889273]. Tryptophan hydroxylase-1 is expressed in both the CNS and peripheral tissue like skin, gut and pineal gland. The human TPH2 locus is found on chromosome 12q15. Tryptophan hydroxylase 2 is expressed exclusively in nervous tissue and is the predominant isoform in the brain. TPH1 is subject to substrate inhibition by L-tryptophan and TPH2 is not [PMID 19816759]. Mutations in tryptophan hydroxylase 2 result in defects in brain serotonin synthesis and have been associated with major depression disorder and attention-deficit, hyperactivity disorder [PMID 15629698][PMID 18347598]. A Pro206 to Ser substitution and variation in the 5'-region of the enzyme are associated with bipolar affective disorder [PMID 17905754].
   enzyme: tryptophan 5-hydroxylase, encoded by TPH1; cofactors: tetrahydrobiopterin; activated by Fe2+ (allosteric); inhibited by p-chlorophenylalanine, L-tryptophan; evidence: experimental, PMID 7986090. Note: The specific activity of the recombinant enzyme was 1.70 nmol/min/mg protein|. The enzyme is inhibited by larhe concentration of L-tryptophan (35% inhibition at 1M), and by the inhibitor p-chlorophenylalanine [PMID 7986090]. The G-10197 gene encoding the human enzyme has been cloned and expressed in E. coli [PMID 7986090]. It is located on chromosome 11 at p15.3->p14 [PMID 2055111]. Tryptophan hydroxylase (TPH) catalyzes the rate-limiting step of serotonin biosynthesis, the oxidation of L-tryptophan to 5-hydroxy-L-tryptophan [PMID 12379098]. The reaction, which occurs in the presence of molecular oxygen, requires 5,6,7,8-tetrahydrobiopterin as a cofactor and iron. The enzyme is a putative homotetramer. There are two distinct TPH genes, TPH1 and TPH2 whose products have about 71% sequence similarity. The human TPH1 locus is found on chromosome 11 p15.3-p14 [PMID 2889273]. The human TPH2 locus is found on chromosome 12q15. Tryptophan hydroxylase 2 is expressed exclusively in nervous tissue and is the predominant isoform in the brain. Tryptophan hydroxylase-1 is expressed in both the CNS and peripheral tissue like skin, gut and pineal gland. TPH1 is subject to substrate inhibition by L-tryptophan and TPH2 is not [PMID 19816759].
20. 5-hydroxy-L-tryptophan + 2 H+ => serotonin + CO2 (EC 4.1.1.28; RXN3DJ-170)
   enzyme: 5-hydroxy-L-tryptophan decarboxylase, encoded by DDC; evidence: experimental, PMID 14466899. Note: Aromatic L-amino-acid decarboxylase (AADC) is a pyridoxal 5-phosphate (PLP)-dependent enzyme that catalyzes the decarboxylation of both L-dopa and 5-hydroxy-L-tryptophan to the catecholamine dopamine and indoleamine serotonin respectively [PMID 1540578]. It is also indirectly involved in the synthesis of noradrenaline [PMID 12116187]. Originally thought to be multiple enzymes, a single gene was cloned that could act on multiple substrates. Human AADC purified from a pheochromocytoma consists of a 50 kDa protein [PMID 4091266]).The human (and rat) AADC gene undergoes alternative splicing to generate 2 transcripts with identical coding regions that generate a 480 aa protein [PMID 1540578], and a third alternative splice site in exon 3 generates a unique protein isoform of 442 aa [PMID 8848255, 7595534]. This form does not appear to catalyze serotonin synthesis or affect the activity of AADC480 [PMID 7595534].The enzyme was determined to be a homodimer [PMID 2374548, 6661425]. The human aromatic L-amino acid decarboxylase gene is localized to chromosome 7p11 [PMID 1612608]. Inhibitors include heterocyclic amines, such as 3-amino-1-methyl-5H-pyrido-(4,3-b)-indole (Ki=163 µM) and 2-amino-3-methyl-9H-pyrido-(2,3-b)-indole, which compete with pyridoxal-5-phosphate [PMID 2243617]. Clozapine used to treat dopaminergic psychosis in Parkinson's disease, can modulate AADC activity in the brains of Parkinson's patients [PMID 16415089]. AADC expression has been found in a rat insulinoma cell line and may be a β cell autoantigen in type I diabetes [PMID 7567987]. The enzyme is overexpressed at the mRNA level in prostate cancer and may have the potential to serve as a novel biomarker [PMID 18586020]. AADC deficiency is a rare inborn error that leads to a combined insufficiency of catecholamines and serotonin, associated with autonomic dysfunction, developmental delay and oculogyric crises [PMID 15079002]. Formerly EC 4.1.1.26 and EC 4.1.1.27.
